RPL36AL (ribosomal protein L36a-like)
Signalling relations curated in SPIKE. Organism: Homo sapiens.

- Member of: Ribosomal proteins (family)